MNXR202688: reaction in the MetaNetX namespace

Reaction: CoA + a 1,3-diacylglycerol = an acyl-CoA + a 1-acylglycerol
Not balanced or not checked.
Compounds:
- CoA (MNXM727276; chebi:57287), C21H32N7O16P3S, charge -4, SMILES CC(C)(COP(=O)([O-])OP(=O)([O-])OC[C@H]1O[C@@H](N2C=NC3=C2N=CN=C3N)[C@H](O)[C@@H]1OP(=O)([O-])[O-])[C@@H](O)C(=O)NCCC(=O)NCCS
- a 1,3-diacylglycerol (MNXM728235; chebi:47777), C5H6O5*2, charge 0, SMILES [*]C(=O)OCC(O)COC([*])=O
- an acyl-CoA (MNXM729257; chebi:58342), C22H31N7O17P3S*, charge -4, SMILES [*]C(=O)SCCNC(=O)CCNC(=O)[C@H](O)C(C)(C)COP(=O)([O-])OP(=O)([O-])OC[C@H]1O[C@@H](N2C=NC3=C2N=CN=C3N)[C@H](O)[C@@H]1OP(=O)([O-])[O-]
- a 1-acylglycerol (MNXM733609; chebi:35759), C4H7O4*, charge 0, SMILES [*]C(=O)OCC(O)CO

The same reaction in each source database:
- Rhea 77571: a 1-acylglycerol + an acyl-CoA = a 1,3-diacylglycerol + CoA
